Fatty acid metabolism       (hexadecenoic acid; c16:1) in Acinetobacter baumannii AYE
Subsystem of iCN718, a genome-scale metabolic model of Acinetobacter baumannii AYE. It holds 1 reaction and 24 genes.

- ATP C10H12N5O13P3 + 8 CoA + 7 FAD + Hexadecenoic acid + 7 NAD+ → 8 Acetyl-CoA + AMP C10H12N5O7P + 7 FADH2 + 7 NADH + Diphosphate in the cytosol. HEXEDECACID, encoded by (ABAYE_RS13165 or ABAYE_RS18250) and ABAYE_RS06170 and (ABAYE_RS02695 or ABAYE_RS06455 or ABAYE_RS13170) and (ABAYE_RS07455 or ABAYE_RS12385 or ABAYE_RS17245) and (ABAYE_RS02955 or ABAYE_RS05085 or ABAYE_RS10550 or ABAYE_RS11580 or ABAYE_RS11650 or ABAYE_RS11685 or ABAYE_RS11945 or ABAYE_RS11950 or ABAYE_RS13155 or ABAYE_RS14225 or ABAYE_RS15890 or ABAYE_RS17245 or ABAYE_RS18685 or ABAYE_RS18690) and ABAYE_RS15425 and ABAYE_RS17250.

Genes: ABAYE_RS13165, ABAYE_RS18250, ABAYE_RS06170, ABAYE_RS02695, ABAYE_RS06455, ABAYE_RS13170, ABAYE_RS07455, ABAYE_RS12385, ABAYE_RS17245, ABAYE_RS02955, ABAYE_RS05085, ABAYE_RS10550, ABAYE_RS11580, ABAYE_RS11650, ABAYE_RS11685, ABAYE_RS11945, ABAYE_RS11950, ABAYE_RS13155, ABAYE_RS14225, ABAYE_RS15890, ABAYE_RS18685, ABAYE_RS18690, ABAYE_RS15425, ABAYE_RS17250